Graphical illustration of mechanistic links between gut microbiota species and metabolic pathways with CoronaVac immunogenicity based on our current findings and prior literature
The Predictive Value of Gut Microbiota Composition for Sustained Immunogenicity following Two Doses of CoronaVac. Ho-Yu Ng, et al. Int J Mol Sci. 2024 Mar;25(5). PMC10931755, F3

Graphical illustration of mechanistic links between gut microbiota species and metabolic pathways with CoronaVac immunogenicity based on our current findings and prior literature. Bacteroides uniformis can enhance antigen presentation and cytokine release by macrophages and dendritic cells (DCs), as well as the proliferation of T cells. It can also produce short-chain fatty acids (SCFAs), which increase energy production in plasma B cells, hence enhancing antibody production. Additionally, it is positively correlated with L-histidine degradation I and III pathways, which produce L-glutamate, superpathway of adenosine nucleotides de novo biosynthesis I and II pathways, which can produce ATP, as well as pathways related to vitamin B6 biosynthesis. ATP, via binding to P2X receptors and activating purinergic signalling pathways, can stimulate T cells. L-glutamate can enhance T cell functions. Vitamin B6 can increase antibody production and boost lymphocyte functioning. Bacteroides eggerthii, similar to B. uniformis, can also produce SCFAs for enhancing antibody production. Abbreviations: DCs, dendritic cells; ATP, adenosine triphosphate; SCFAs, short-chain fatty acids
